esco2 (ZFIN:ZDB-GENE-050913-156)
GO-CAM causal activity model. Organism: Danio rerio.

Annotated activities:
- esco2 acts causally upstream of or within mitotic cell cycle [mutant phenotype: PMID 21637801]
- esco2 acts causally upstream of or within fin regeneration [genetic interaction, mutant phenotype: PMID 26434741]
- esco2 acts causally upstream of or within positive regulation of endopeptidase activity [mutant phenotype: PMID 21637801]
- esco2 acts causally upstream of or within heart development [mutant phenotype: PMID 19652097]
- esco2 acts causally upstream of or within bone regeneration [mutant phenotype: PMID 26434741]
- esco2 acts causally upstream of or within sister chromatid cohesion [mutant phenotype: PMID 26044958]